Dysthymic Disorder
Organism: Homo sapiens
Source: DisGeNet, disease

Members (6):
- CRH, GAP43, IL1RN, MAOA, NTRK2, SLC6A4